Pathway: alpha-ribazole biosynthesis
Organism: Streptomyces avermitilis (strain ATCC 31267 / DSM 46492 / JCM 5070 / NBRC 14893 / NCIMB 12804 / NRRL 8165 / MA-4680)

Class: Nucleoside biosynthesis

Sub-pathway: alpha-ribazole from 5,6-dimethylbenzimidazole
Step 1 of 2: Nicotinate-nucleotide--dimethylbenzimidazole phosphoribosyltransferase, gene cobT (SAV_6030), UniProt Q82AM7, EC 2.4.2.21
  5,6-dimethylbenzimidazole + nicotinate beta-D-ribonucleotide = alpha-ribazole 5'-phosphate + nicotinate + H(+) [RHEA:11196]
  Evidence for the pathway: by sequence model
